A biochemical reaction

## Equation
Ferruginol + 2 [Reduced NADPH---hemoprotein reductase] + 2 Oxygen <=> Sugiol + 2 [Oxidized NADPH---hemoprotein reductase] + 3 H2O

## Compounds
  H2O (C00001, H2O)
  Oxygen (C00007, O2)
  [Reduced NADPH---hemoprotein reductase] (C03024)
  [Oxidized NADPH---hemoprotein reductase] (C03161)
  Ferruginol (C09092, C20H30O)
  Sugiol (C21822, C20H28O2)

## Substrate-product pairs
  Ferruginol / Sugiol (RC03512)

## Pathways
  Diterpenoid biosynthesis (map00904)
  Biosynthesis of secondary metabolites (map01110)

The reaction described above: ferruginol,[reduced NADPH---hemoprotein reductase]:oxygen oxidoreductase (sugiol forming)
KEGG reaction R11977

## Enzymes
  sugiol synthase (EC 1.14.14.65)

## Orthologs
  ferruginol monooxygenase / sugiol synthase (CYP76AH3, K22635)

## Cross-references
  RHEA: 55459
